SEED subsystem: Lipid A modifications

The lipid A moiety of lipopolysaccharide forms the outer monolayer of the outer membrane of most gram-negative bacteria. Escherichia coli lipid A is synthesized on the cytoplasmic surface of the inner membrane by a conserved pathway of nine constitutive enzymes. Following attachment of the core oligosaccharide, nascent core-lipid A is flipped to the outer surface of the inner membrane by the ABC transporter MsbA, where the O-antigen polymer is attached. Diverse covalent modifications of the lipid A moiety may occur during its transit from the outer surface of the inner membrane to the outer membrane. Lipid A modification enzymes are reporters for lipopolysaccharide trafficking within the bacterial envelope. Modification systems are variable and often regulated by environmental conditions. Although not required for growth, the modification enzymes modulate virulence of some gram-negative pathogens.

Although the overall lipid A structure is relatively conserved among various bacteria, its structure is modified in response to the local environment, which, in turn, results in changes in the outer surface of the bacterium. In general, modifications of the lipid A structure include the removal or decoration of the lipid A phosphates and fatty acyl chains (ref.1,8).
---------------------------------------------------------------
E. coli K-12 and S. typhimurium contain enzymes for modifying lipid A with phosphoethanolamine , L-Ara4N (see separate subsystem) and/or palmitate. Two selective deacylases and a dioxygenase are also present in S. typhimurium. Many of these enzymes are regulated in response to changes in growth conditions. For instance, the addition of palmitate by PagP and the removal of an acyl chain by PagL can be activated by cationic antimicrobial peptides acting through the PhoP transcription factor. Changes to the acylation pattern of lipid A can provide resistance to some cationic antimicrobial peptides and/or attenuate the endotoxic properties of lipid A. The attachment of phosphoethanolamine by the enzyme EptA and L-Ara4N by the enzyme ArnT is induced by activation of the PmrA transcription factor.

--------Palmitate Modification--------------------

Modification of the lipid A moiety of LPS with palmitate by PagP (CrcA) is under control of the PhoP/PhoQ system, which is activated by low Mg2+ concentrations or cationic antimicrobial peptides.
Two outer membrane enzymes, PagP and PagL, remodel lipid A. PagP catalyzes the addition of a phospholipid-derived palmitate chain to the hydroxyl of the R-3-hydroxymyristate chain at the 2 position of lipid A. PagL catalyzes the removal of the R-3-hydroxymyristate chain at position 3 of lipid A.

S.typhimurium contains several additional lipid A modification enzymes that are not present in wild-type E. coli K-12. PagL is an outer membrane lipase that is regulated by PhoP/PhoQ and removes the R-3-hydroxymyristoyl chain at position 3 of the lipid A moiety.
LpxR, a distinct outer membrane lipase, cleaves the intact 3'-acyloxyacyl moiety of Kdo2-lipid A.
In vitro studies have shown that LpxR activity is Ca2+ dependent and Kdo activated.LpxO is an inner membrane enzyme that hydroxylates the 3' secondary acyl chain of Kdo2-lipid A in the presence of O, using Fe2+ and α-ketoglutarate as cofactors. LpxO is not under the control of PhoP/PhoQ, and its active site faces the cytoplasm.

------------Phosphoethanolamine transfer------------------------------
Phosphoethanolamine transfer to core-lipid A by the enzyme EptA, predominantly to the 1 phosphate group, likewise occurs on the outer surface of the inner membrane. Under certain growth conditions or in the absence of L-Ara4N, EptA can also modify the lipid A 4'-position with a second phosphoethanolamine moiety. Phosphatidylethanolamine serves as the phosphoethanolamine donor substrate.
E. coli and S. typhimurium both contain a related enzyme, designated EptB, which is homologous to EptA but is not regulated by PmrA. Instead, EptB is induced by the addition of 5 mM Ca2+ to the growth medium and is under the control of the σE transcription factor. EptB transfers a phosphoethanolamine moiety from phosphatidylethanolamine to the outer Kdo residue.
-------------------------------------------------------------

Addition, removal, and modification of lipid A fatty acyl chains PagP, PagL, LpxO, PhoP/PhoQ system:
Much of the diversity seen in the lipid A structures from various Gram-negative bacteria is due to differences in their acylation patterns.
The lipid A of some pathogenic bacteria can be further modified by the addition of a palmitoyl group (C16), which results in a hepta-acylated lipid A structure ( ref.2).
PagP, an outer membrane serine hydrolase , transfers the palmitate residue from the sn-1 position of phospholipids to the lipid A anchor of LPS. It has been shown in S. typhimurium that PagP is under the control of the PhoP/PhoQ two-component regulatory system that is activated during Mg2+ limitation ( ref.3).
In S. typhimurium, PhoP controls two additional enzymes, not found in E. coli, that modify its lipid A PagL and LpxO.
Also absent in E. coli is the PhoP-activated lpxO gene. The lipid A of certain Gram- LpxO is thought to function as an aspartyl/asparaginyl beta-hydroxylase that is required for the direct hydroxylation of the 3 secondary myristoyl chain of S. typhimurium lipid A (ref.6). Homologues of LpxO can be found in several pathogenic bacteria, including P. aeruginosa, B. pertussis, L. pneumophila, and Klebsiella pneumonia.
-----------------------------------------------------------------------------------------------
Modification and (or) removal of the lipid A phosphate groups - PmrA, PmrB, PhoP/PhoQ system:

As is the case with the fatty acyl chains of lipid A, the 1-and 4-phosphates attached to the dissacharide backbone can be modified and (or) removed. A number of Gram-negative bacteria contain latent enzymes capable of modifying the lipid A phosphates with 4-amino-4-deoxy-L-arabinose (LAra4N) and (or) phosphoethanolamine (pEtN). In Salmonella, the modification of the lipid A phosphates occurs upon activation of the transcriptional regulatory protein PmrA. PmrA activation is induced by extracytoplasmic iron via the iron-sensing protein PmrB. Additionally, PmrA is activated by the PhoP/PhoQ system during Mg2+ starvation.
The synthesis and attachment of the L-Ara4N moiety requires PmrA activation of at least seven genes at the pmrE(ugd) and pmrHFIJKLM loci (pmrM is not required). Based on bioinformatic analyses of the pmr loci, a pathway for the biosynthesis of UDP-LAra4N and transfer of the L-Ara4N unit to lipid A was proposed that is now supported by a significant amount of biochemical evidence (ref.7).
------------------------------------------------------------------------------------------
References:

1. Trent MS. Biosynthesis, transport, and modification of lipid A.
Biochem Cell Biol. 2004 Feb;82(1):71-86. Review.

1a. Raetz CR, Reynolds CM, Trent MS, Bishop RE. Lipid A modification systems in gram-negative bacteria.Annu Rev Biochem. 2007;76:295-329. Review. PMID: 17362200.

2. Bishop, R.E., Gibbons, H.S., Guina, T., Trent, M.S., Miller, S.I.,and Raetz, C.R. 2000. Transfer of palmitate from phospholipids to lipid A in outer membranes of gram-negative bacteria. EMBOJ. 19: 50715080.

3. Hwang PM, Choy WY, Lo EI, Chen L, Forman-Kay JD, Raetz CR, Prive GG, Bishop RE, Kay LE. Solution structure and dynamics of the outer membrane enzyme PagP by NMR. Proc Natl Acad Sci U S A. 2002 Oct 15;99(21):13560-5.

4. Trent, M.S., Pabich, W., Raetz, C.R., and Miller, S.I. 2001a. A PhoP/PhoQ-induced lipase (PagL) that catalyzes 3-O-deacylation of lipid A precursors in membranes of Salmonella typhimurium. J. Biol. Chem. 276: 90839092.

5. Geurtsen J, Steeghs L, Hove JT, van der Ley P, Tommassen J. Dissemination of lipid A deacylases (pagL) among gram-negative bacteria: identification of active-site histidine and serine residues. J Biol Chem. 2005 Mar 4;280(9):8248-59.

6. Gibbons HS; Lin S; Cotter RJ; Raetz CR. Oxygen requirement for the biosynthesis of the S-2-hydroxymyristate moiety in Salmonella typhimurium lipid A. Function of LpxO, A new Fe2+/alpha-ketoglutarate-dependent dioxygenase homologue. 2000, J. Biol. Chem., 275, 32940-32949.

7. Zhou, Z., Lin, S., Cotter, R.J., and Raetz, C.R. 1999. Lipid A modifications characteristic of Salmonella typhimurium are induced by NH4VO3 in Escherichia coli K12. Detection of 4-amino-4-deoxy-L-arabinose, phosphoethanolamine and palmitate. J. Biol.Chem. 274: 18 503 18 514.

8. Raetz CR. Regulated covalent modifications of lipid A. J Endotoxin Res. 2001;7(1):73-8.

9. Reynolds CM, Kalb SR, Cotter RJ, Raetz CR. A phosphoethanolamine transferase specific for the outer 3-deoxy-D-manno-octulosonic acid residue of Escherichia coli lipopolysaccharide. Identification of the eptB gene and Ca2+ hypersensitivity of an eptB deletion mutant.
J Biol Chem. 2005 Jun 3;280(22):21202-11.PMID: 15795227.

Literature:
A phosphoethanolamine transferase specific for the outer 3-deoxy-D-manno-octulosonic acid residue of Escherichia coli lipopolysaccharide. Identification of the eptB gene and Ca2+ hypersensitivity of an eptB deletion mutant. Reynolds CM The Journal of biological chemistry 2005 Jun 3, PMID 15795227
Lipid A modification systems in gram-negative bacteria. Raetz CR Annual review of biochemistry 2007, PMID 17362200